Organism: Mus musculus

Receptors in cell-cell communication lists:
1. Acvr2b (Activin receptor type-2B): listed by CellChatDB v2, LIANA mouse consensus; ACTIVIN signalling; secreted signaling; PMID 15027884

Ligand: Inha+Inhbb